MNXR179582: RXN66-15-(NADP)

Reaction: 4,4-dimethyl-5alpha-cholest-8-en-3beta-ol (MNXM5534) + O2 (MNXM735438) + NADPH (MNXM738702) = NADP(+) (MNXM5) + 4alpha-hydroxymethyl-4beta-methyl-5alpha-cholest-8-en-3beta-ol (MNXM726095)
Not balanced or not checked.
Compounds:
- 4,4-dimethyl-5alpha-cholest-8-en-3beta-ol (MNXM5534; chebi:87044), C29H50O, charge 0, SMILES CC(C)CCC[C@@H](C)[C@H]1CC[C@H]2C3=C(CC[C@]12C)[C@@]1(C)CC[C@H](O)C(C)(C)[C@@H]1CC3
- O2 (MNXM735438; chebi:15379), O2, charge 0, SMILES O=O
- NADPH (MNXM738702; chebi:57783), C21H26N7O17P3, charge -4, SMILES NC(=O)C1=CN([C@@H]2O[C@H](COP(=O)([O-])OP(=O)([O-])OC[C@H]3O[C@@H](N4C=NC5=C4N=CN=C5N)[C@H](OP(=O)([O-])[O-])[C@@H]3O)[C@@H](O)[C@H]2O)C=CC1
- NADP(+) (MNXM5; chebi:58349), C21H25N7O17P3, charge -3, SMILES NC(=O)C1=CC=C[N+]([C@@H]2O[C@H](COP(=O)([O-])OP(=O)([O-])OC[C@H]3O[C@@H](N4C=NC5=C4N=CN=C5N)[C@H](OP(=O)([O-])[O-])[C@@H]3O)[C@@H](O)[C@H]2O)=C1
- 4alpha-hydroxymethyl-4beta-methyl-5alpha-cholest-8-en-3beta-ol (MNXM726095; chebi:87045), C29H50O2, charge 0, SMILES CC(C)CCC[C@@H](C)[C@H]1CC[C@H]2C3=C(CC[C@]12C)[C@@]1(C)CC[C@H](O)[C@@](C)(CO)[C@@H]1CC3

The same reaction in each source database:
- ModelSEED rxn31018 (RXN66-15-(NADP); reac_1217): NADPH + O2 + 4,4-Dimethyl-5alpha-cholesta-8-en-3beta-ol = NADP + 4alpha-hydroxymethyl-4beta-methyl-5alpha-cholesta-8-en-3beta-ol
